Pyruvate fermentation to lactate in Zea mays (Maize)

Class: Fermentation

Sub-pathway: (S)-lactate from pyruvate
Step 1 of 1: L-lactate dehydrogenase, UniProt P29038, EC 1.1.1.27
  (S)-lactate + NAD(+) = pyruvate + NADH + H(+) [RHEA:23444]
